Fabp1, Plin5, Fabp4, Fabp2 mouse PMID:29317465
Organism: Mus musculus
Type: Gene Ontology causal activity model
Gene products: Fabp1, Fabp2, Fabp4, Plin5

Steps, upstream to downstream:
1. activity of Fabp1 [mutant phenotype: PMID 29317465]
   is causally upstream of or within step 2 (cell quiescence) [mutant phenotype: PMID 29317465]

2. cell quiescence
   occurs in: hepatic stellate cell [PMID 29317465]

3. activity of Fabp1 [mutant phenotype: PMID 29317465]
   is causally upstream of or within step 4 (gene expression) [mutant phenotype: PMID 29317465]

4. gene expression
   occurs in: hepatic stellate cell [PMID 29317465]

5. activity of Fabp1 [mutant phenotype: PMID 29317465]
   is causally upstream of or within step 6 (lipid droplet formation) [mutant phenotype: PMID 29317465]

6. lipid droplet formation
   occurs in: hepatic stellate cell [PMID 29317465]

7. activity of Plin5 [direct assay: PMID 29317465]
   is causally upstream of or within step 8 (gene expression) [direct assay: PMID 29317465]

8. gene expression
   input: Fabp1 [PMID 29317465]
   occurs in: hepatic stellate cell [PMID 29317465]

9. activity of Fabp1 [direct assay: PMID 29317465]
   is causally upstream of or within step 10 (intracellular signaling cassette) [direct assay: PMID 29317465]

10. intracellular signaling cassette
   5′-AMP-activated protein kinase signaling

11. activity of Plin5 [direct assay: PMID 29317465]
   is causally upstream of or within step 12 (intracellular signaling cassette) [direct assay: PMID 29317465]

12. intracellular signaling cassette
   5′-AMP-activated protein kinase signaling

13. activity of Plin5 [genetic interaction: PMID 29317465]
   is causally upstream of or within step 14 (lipid droplet formation) [genetic interaction: PMID 29317465]

14. lipid droplet formation
   occurs in: hepatic stellate cell [PMID 29317465]

15. activity of Plin5 [genetic interaction: PMID 29317465]
   is causally upstream of or within step 16 (cell activation) [genetic interaction: PMID 29317465]

16. cell activation
   occurs in: hepatic stellate cell [PMID 29317465]

17. activity of Fabp1 [genetic interaction: PMID 29317465]
   is causally upstream of or within step 18 (cell activation) [genetic interaction: PMID 29317465]

18. cell activation
   occurs in: hepatic stellate cell [PMID 29317465]

19. activity of Fabp1 [genetic interaction: PMID 29317465]
   is causally upstream of or within gene expression [genetic interaction: PMID 29317465]

20. activity of Plin5 [genetic interaction: PMID 29317465]
   is causally upstream of or within gene expression [genetic interaction: PMID 29317465]

21. activity of Fabp4 [direct assay: PMID 29317465]
   is causally upstream of or within lipid droplet formation [direct assay: PMID 29317465]

22. activity of Fabp2 [direct assay: PMID 29317465]
   is causally upstream of or within lipid droplet formation [direct assay: PMID 29317465]
Other statements:
- Fabp1
- Plin5
- cell quiescence
- hepatic stellate cell
- intracellular signaling cassette
- lipid droplet formation
- molecular_function